NTMT1 (Homo sapiens): relations recorded in Comparative Toxicogenomics Database
Gene-to-gene relations here were derived automatically, often by joining two papers through a shared chemical. They need not mean that one gene acts on the other.

NTMT1 has its expression controlled by FGF2 [PMID 37664457]; PIK3CA [PMID 20453058].
NTMT1 has its state changed by OGA.
NTMT1 is affected by Arsenic [PMID 18414638]; N(alpha)-methyl-L-tryptophan [PMID 31054353]; all-trans-retinoic acid [PMID 23724009]; bisphenol A [PMID 29097150, 29275510, 30248606, 32145629, 33296240]; butanal [PMID 26079696]; cadmium dichloride [PMID 26472689]; cisplatin [PMID 27392435]; copper(II) sulfate [PMID 19549813]; cyclosporin A [PMID 25562108]; doxorubicin [PMID 29803840]; enzyme inhibitor [PMID 23301498]; ivermectin [PMID 32959892]; nickel atom [PMID 25583101]; ozone [PMID 35430440]; sodium arsenite [PMID 30528433, 34032870]; valproic acid [PMID 23179753].